Pathway figure: Apelinergic signaling pathway
Paper: Commentary: Acute Myocardial Response to Stretch: What We (don't) Know. Reza Vahidi, et al. Front Physiol. 2017;8:121. PMC5332378, F1

Caption: Apelinergic signaling pathway. G protein-dependent, including PTX-sensitive and -insensitive pathways; and G protein-independent pathway, mediating the effects of apelin receptor (Kalea and Batlle, ; Chen et al., ). In contrary to dominant stretch that causes β-arrestin-mediated pathologic hypertrophy, apelin through APJ and G proteins can induce inotropic effects and plays a protective role. There is a functional interplay between apelin and stretch, such that apelin blunts pathological signaling from the stretch and stretch in turn profoundly interferes (via β-arrestins) with G-protein activation relevant to apelin signaling. Progressive increase in Ca2+ transient is the central player in the positive inotropic effect of apelin (Wang et al., ; Neves et al., ). As it shown, apelin through increasing of RyR2 channel (Wang et al., ), NCX (Szokodi et al., ; Japp and Newby, ), PLB and SERCA activity (Wang et al., ), provide the Ca2+ required for contraction. The Ca2+ molecules subsequently bind to the contractile proteins such as TnC, which causes interaction of thick and thin filaments (Sussman et al., ; Gerilechaogetu et al., ). Besides RLC activation by PKC (sustained, fine-tuning regulation of contraction), PKC-mediated phosphorylation of NHE and NCX is essential for the maintenance of the increased contractility and for the prevention of the slow force decline (Perjés et al., ; Neves et al., ). It is noteworthy that the intracellular signals via PKC-ERK axis and Akt phosphorylation can be downstream elements of PTX-sensitive fashion of apelinergic system. Improving of calcium handling (direct or indirect modification of calcium cycling proteins), increasing of Ca2+ loading of SR along with translocation of AKT to the SR (due to increased of PLB phosphorylation), and increasing of the SERCA-PLB activity (via downregulation of phosphatase PP1) are proposed mechanisms for the increased contractility by cardiac specific AKT (Sussman et al., ; Gerilechaogetu et al., ). Interestingly, Wang et al. demonstrated that SR Ca2+ content is decreased by apelin and greater increase of NCX activity than that of SERCA activity, is proposed as an explanation (Wang et al., ). APJ, Angiotensin receptor like-1; PLC, phospholipase C; IP3, inositol trisphosphate; SR, sarcoplasmic reticulum; SERCA, sarco/endoplasmic reticulum Ca2+ ATPase; PLB, phospholamban; RyR2, ryanodine receptor; DAG, diacylglycerol; PKC, protein kinase C; MLCK, myosin light chain kinase; TnI, troponin I; RLC, myosin regulatory light chain; MAPK, Mitogen-activated protein kinase; ERK1/2, extracellular signal-regulated kinase 1/2; NHE, Na+/H+ exchanger; NCX, Na+/Ca2+ exchanger; AC, adenyl cyclase; ATP, adenosine triphosphate; cAMP, cyclic adenosine monophosphate; PKA, protein kinase A; PI3K, phosphoinositide 3-kinase; AKT, protein kinase B; Gi, inhibitory G protein; Gq, phospholipase C-activating G protein; SFR, slow force response; TnC, troponin C; →, Stimulatory effect; ⊣, Inhibitory effect.
